A logical model


Species
- CEBPb: levels 0-1
- CEBPa: levels 0-1
- Id2: levels 0-1
- Id1: levels 0-1
- Id3: levels 0-1
- Scl: levels 0-1
- Scl_E2A: levels 0-1
- Lmo2: levels 0-1
- Gfi1b: levels 0-1
- Kit: levels 0-1
- Flt3: levels 0-1
- Pu1: levels 0-2
- Lyl1: levels 0-1
- Hhex: levels 0-1
- Ikaros: levels 0-1
- EBF1: levels 0-1
- Pax5: levels 0-1
- Foxo1: levels 0-1
- Bcl11a: levels 0-1
- E2A_gene: levels 0-1
- E2A_protein: levels 0-1
- Ets1: levels 0-1
- Myb: levels 0-1
- prog_ass_Eprot: levels 0-1
- CD25: levels 0-1
- Runx3: levels 0-1
- Gata3: levels 0-2
- TCF1: levels 0-1
- HEB_gene: levels 0-1
- HEB: levels 0-1
- HEB_E2A: levels 0-1
- Bcl11b: levels 0-1
- Runx1: levels 0-2
- Lef1: levels 0-2
- Gfi1: levels 0-1
- pTa: levels 0-1
- TCRb: levels 0-1
- Rag1: levels 0-1
- CD3e: levels 0-1
- CD3g: levels 0-1
- Lat: levels 0-1
- Zap70: levels 0-1
- Hes1: levels 0-1
- Notch_gene: levels 0-2
- NTC: levels 0-1
- Notch1_rec: levels 0-1
- IL7Ra_gene: levels 0-1
- IL7Ra_act: levels 0-1
- Stat5: levels 0-1
- CD45: levels 0-1
- CD44: levels 0-1
- Deltex: levels 0-1
- Nrarp: levels 0-1
- MCSF: levels 0-1. MCSF is an input node marked with an auto-regulation.
- IL7: levels 0-1. IL7 is an input node marked with an auto-regulation.
- Delta: levels 0-1. Delta is an input node marked with an auto-regulation.

Logical rules
- CEBPb: level 1 if CEBPb = 0 and CEBPa = 1 and Pu1 = 2 or CEBPb = 1 and Pu1 = 2; otherwise 0
   inputs: CEBPb (activates), CEBPa (activates), Pu1 (activates)
- CEBPa: level 1 if Pu1 = 2 and Foxo1 = 0 and Runx1 >= 1 and Hes1 = 0; otherwise 0
   inputs: Pu1 (activates), Foxo1 (inhibits), Runx1 (activates), Hes1 (inhibits)
- Id2: level 1 if Pu1 >= 1 and EBF1 = 0 and HEB_E2A = 0 and Bcl11b = 0 and Gfi1 = 0; otherwise 0
   inputs: Pu1 (activates), EBF1 (inhibits), HEB_E2A (inhibits), Bcl11b (inhibits), Gfi1 (inhibits)
- Id1: level 1 if Gfi1 = 0; otherwise 0
   inputs: Gfi1 (inhibits)
- Id3: level 1 if Scl = 0 and Pu1 = 0 and Lyl1 = 0 and prog_ass_Eprot = 1 and NTC = 0 and Stat5 = 1 or Scl = 0 and Pu1 = 0 and Lyl1 = 1 and prog_ass_Eprot = 1 and NTC = 0 or Scl = 0 and Pu1 = 2 and Lyl1 = 0 and prog_ass_Eprot = 1 and NTC = 0 and Stat5 = 1 or Scl = 0 and Pu1 = 2 and Lyl1 = 1 and prog_ass_Eprot = 1 and NTC = 0 or Scl = 1 and Pu1 = 0 and prog_ass_Eprot = 1 and NTC = 0 or Scl = 1 and Pu1 = 2 and prog_ass_Eprot = 1 and NTC = 0; otherwise 0
   inputs: Scl (activates), Pu1 (dual effect), Lyl1 (activates), prog_ass_Eprot (activates), NTC (inhibits), Stat5 (activates)
- Scl: level 1 if Gata3 = 0 and HEB_E2A = 0 and Bcl11b = 0 and Gfi1 = 1 or Gata3 >= 1 and HEB_E2A = 0 and Bcl11b = 0; otherwise 0
   inputs: Gata3 (activates), HEB_E2A (inhibits), Bcl11b (inhibits), Gfi1 (activates)
- Scl_E2A: level 1 if Scl = 1 and E2A_protein = 1 and HEB_E2A = 0; otherwise 0
   inputs: Scl (activates), E2A_protein (activates), HEB_E2A (inhibits)
- Lmo2: level 1 if Pu1 = 2 and HEB_E2A = 0 and Gfi1 = 1; otherwise 0
   inputs: Pu1 (activates), HEB_E2A (inhibits), Gfi1 (activates)
- Gfi1b: level 1 if Pu1 <= 1 and Gata3 >= 1 and HEB_E2A = 1 and Bcl11b = 0 and NTC = 1; otherwise 0
   inputs: Pu1 (inhibits), Gata3 (activates), HEB_E2A (activates), Bcl11b (inhibits), NTC (activates)
- Kit: level 1 if Scl = 0 and Lmo2 = 0 and prog_ass_Eprot = 1 and Gata3 = 0 and Bcl11b = 0 and Stat5 = 1 or Scl = 0 and Lmo2 = 0 and prog_ass_Eprot = 1 and Gata3 >= 1 and Bcl11b = 0 or Scl = 0 and Lmo2 = 1 and prog_ass_Eprot = 1 and Bcl11b = 0 or Scl = 1 and prog_ass_Eprot = 1 and Bcl11b = 0; otherwise 0
   inputs: Scl (activates), Lmo2 (activates), prog_ass_Eprot (activates), Gata3 (activates), Bcl11b (inhibits), Stat5 (activates)
- Flt3: level 1 if Bcl11b = 0; otherwise 0
   inputs: Bcl11b (inhibits)
- Pu1: level 1 if Pu1 >= 1 and Pax5 = 0 and Gata3 <= 1 and TCF1 = 0 and Runx1 = 1 and MCSF = 0 or Pu1 >= 1 and Pax5 = 0 and Gata3 <= 1 and TCF1 = 0 and Runx1 = 2 or Pu1 >= 1 and Pax5 = 0 and Gata3 <= 1 and TCF1 = 1 and Runx1 >= 1 or Pu1 >= 1 and Pax5 = 0 and Gata3 = 2 and Runx1 >= 1 or Pu1 >= 1 and Pax5 = 1 and Runx1 >= 1; level 2 if Pu1 >= 1 and Pax5 = 0 and Gata3 <= 1 and TCF1 = 0 and Runx1 = 1 and MCSF = 1; otherwise 0
   inputs: Pu1 (activates), Pax5 (inhibits), Gata3 (inhibits), TCF1 (inhibits), Runx1 (dual effect), MCSF (activates)
- Lyl1: level 1 if Pu1 >= 1 and NTC = 0; otherwise 0
   inputs: Pu1 (activates), NTC (inhibits)
- Hhex: level 1 if Scl = 0 and Lmo2 = 1 and Pu1 <= 1 or Scl = 1 and Pu1 <= 1; otherwise 0
   inputs: Scl (activates), Lmo2 (activates), Pu1 (inhibits)
- Ikaros: level 1 if Pu1 = 1 and Runx1 >= 1; otherwise 0
   inputs: Pu1 (dual effect), Runx1 (activates)
- EBF1: level 1 if CEBPb = 0 and CEBPa = 0 and Pu1 = 0 and EBF1 = 1 and Pax5 = 1 and Foxo1 = 1 and E2A_protein = 1 and Ets1 = 1 and Gata3 = 0 and NTC = 0 or CEBPb = 0 and CEBPa = 0 and Pu1 >= 1 and EBF1 = 0 and Foxo1 = 1 and E2A_protein = 1 and Ets1 = 1 and Gata3 = 0 and NTC = 0 and Stat5 = 1 or CEBPb = 0 and CEBPa = 0 and Pu1 >= 1 and EBF1 = 1 and Pax5 = 0 and Foxo1 = 1 and E2A_protein = 1 and Ets1 = 1 and Gata3 = 0 and NTC = 0 and Stat5 = 1 or CEBPb = 0 and CEBPa = 0 and Pu1 >= 1 and EBF1 = 1 and Pax5 = 1 and Foxo1 = 1 and E2A_protein = 1 and Ets1 = 1 and Gata3 = 0 and NTC = 0; otherwise 0
   inputs: CEBPb (inhibits), CEBPa (inhibits), Pu1 (activates), EBF1 (activates), Pax5 (activates), Foxo1 (activates), E2A_protein (activates), Ets1 (activates), Gata3 (inhibits), NTC (inhibits), Stat5 (activates)
- Pax5: level 1 if CEBPa = 0 and EBF1 = 1; otherwise 0
   inputs: CEBPa (inhibits), EBF1 (activates)
- Foxo1: level 1 if CEBPa = 0 and EBF1 = 0 and E2A_protein = 1 or CEBPa = 0 and EBF1 = 1; otherwise 0
   inputs: CEBPa (inhibits), EBF1 (activates), E2A_protein (activates)
- Bcl11a: level 1 if Pu1 = 2 and Gata3 = 0; otherwise 0
   inputs: Pu1 (activates), Gata3 (inhibits)
- E2A_gene: level 1 if Pu1 = 0 and Ikaros = 1 and EBF1 = 1 and Pax5 = 1 or Pu1 = 1 and Ikaros = 1 and EBF1 = 0 and NTC = 1 or Pu1 = 1 and Ikaros = 1 and EBF1 = 1 and Pax5 = 0 and NTC = 1 or Pu1 = 1 and Ikaros = 1 and EBF1 = 1 and Pax5 = 1; otherwise 0
   inputs: Pu1 (dual effect), Ikaros (activates), EBF1 (activates), Pax5 (activates), NTC (activates)
- E2A_protein: level 1 if Id2 = 0 and E2A_gene = 1; otherwise 0
   inputs: Id2 (inhibits), E2A_gene (activates)
- Ets1: level 1 if Pu1 <= 1 and E2A_protein = 0 and Gata3 >= 1 and Bcl11b = 1 or Pu1 <= 1 and E2A_protein = 1; otherwise 0
   inputs: Pu1 (inhibits), E2A_protein (activates), Gata3 (activates), Bcl11b (activates)
- Myb: level 1 if Pu1 = 1; otherwise 0
   inputs: Pu1 (dual effect)
- prog_ass_Eprot: level 1 if Scl = 0 and Lmo2 = 0 and Lyl1 = 1 and E2A_protein = 1 or Scl = 0 and Lmo2 = 1 and E2A_protein = 1 or Scl = 1 and E2A_protein = 1; otherwise 0
   inputs: Scl (activates), Lmo2 (activates), Lyl1 (activates), E2A_protein (activates)
- CD25: level 1 if TCF1 = 1 and NTC = 1 and Stat5 = 1; otherwise 0
   inputs: TCF1 (activates), NTC (activates), Stat5 (activates)
- Runx3: level 1 if Scl = 1 and Pu1 = 0 and prog_ass_Eprot = 1; otherwise 0
   inputs: Scl (activates), Pu1 (inhibits), prog_ass_Eprot (activates)
- Gata3: level 1 if Pu1 <= 1 and EBF1 = 0 and TCF1 = 0 and HEB_E2A = 1 and NTC = 1 or Pu1 <= 1 and EBF1 = 0 and TCF1 = 1 and HEB_E2A = 0 and Bcl11b = 1 and NTC = 1 or Pu1 <= 1 and EBF1 = 0 and TCF1 = 1 and HEB_E2A = 1 and NTC = 1; level 2 if Pu1 <= 1 and EBF1 = 0 and TCF1 = 1 and HEB_E2A = 0 and Bcl11b = 0 and NTC = 1; otherwise 0
   inputs: Pu1 (inhibits), EBF1 (inhibits), TCF1 (activates), HEB_E2A (dual effect), Bcl11b (inhibits), NTC (activates)
- TCF1: level 1 if Pu1 <= 1 and EBF1 = 0 and Gata3 <= 1 and NTC = 1; otherwise 0
   inputs: Pu1 (inhibits), EBF1 (inhibits), Gata3 (inhibits), NTC (activates)
- HEB_gene: level 1 if Pu1 = 1 and NTC = 1; otherwise 0
   inputs: Pu1 (dual effect), NTC (activates)
- HEB: level 1 if HEB_gene = 1; otherwise 0
   inputs: HEB_gene (activates)
- HEB_E2A: level 1 if Id2 = 0 and Id3 = 0 and E2A_protein = 1 and HEB = 1; otherwise 0
   inputs: Id2 (inhibits), Id3 (inhibits), E2A_protein (activates), HEB (activates)
- Bcl11b: level 1 if Pu1 <= 1 and Gata3 >= 1 and TCF1 = 1 and HEB_E2A = 1 and Runx1 >= 1 and NTC = 1; otherwise 0
   inputs: Pu1 (inhibits), Gata3 (activates), TCF1 (activates), HEB_E2A (activates), Runx1 (activates), NTC (activates)
- Runx1: level 1 if Scl = 0 and Pu1 >= 1 or Scl = 1 and Pu1 = 1 and prog_ass_Eprot = 0 or Scl = 1 and Pu1 = 2; level 2 if Scl = 1 and Pu1 = 0 and prog_ass_Eprot = 1 or Scl = 1 and Pu1 = 1 and prog_ass_Eprot = 1; otherwise 0
   inputs: Scl (activates), Pu1 (dual effect), prog_ass_Eprot (activates)
- Lef1: level 1 if TCF1 = 1 and NTC = 1; level 2 if TCF1 = 0 and NTC = 1; otherwise 0
   inputs: TCF1 (inhibits), NTC (activates)
- Gfi1: level 1 if CEBPa = 0 and Pu1 <= 1 and HEB_E2A = 1 or CEBPa = 1 and Pu1 <= 1; otherwise 0
   inputs: CEBPa (activates), Pu1 (inhibits), HEB_E2A (activates)
- pTa: level 1 if Scl = 0 and prog_ass_Eprot = 0 and Gata3 <= 1 and HEB_E2A = 1 and Bcl11b = 1 and NTC = 1; otherwise 0
   inputs: Scl (inhibits), prog_ass_Eprot (inhibits), Gata3 (inhibits), HEB_E2A (activates), Bcl11b (activates), NTC (activates)
- TCRb: level 1 if Ets1 = 1 and Gata3 >= 1 and HEB_E2A = 1 and Bcl11b = 1 and Runx1 >= 1; otherwise 0
   inputs: Ets1 (activates), Gata3 (activates), HEB_E2A (activates), Bcl11b (activates), Runx1 (activates)
- Rag1: level 1 if Pu1 <= 1 and Gata3 <= 1 and HEB_E2A = 0 and Runx1 <= 1 and Gfi1 = 0 and NTC = 1 or Pu1 <= 1 and Gata3 <= 1 and HEB_E2A = 0 and Runx1 <= 1 and Gfi1 = 1 or Pu1 <= 1 and Gata3 <= 1 and HEB_E2A = 1 and Runx1 <= 1; otherwise 0
   inputs: Pu1 (inhibits), Gata3 (inhibits), HEB_E2A (activates), Runx1 (inhibits), Gfi1 (activates), NTC (activates)
- CD3e: level 1 if Pu1 <= 1 and HEB_E2A = 0 and Bcl11b = 0 and NTC = 1 or Pu1 <= 1 and HEB_E2A = 0 and Bcl11b = 1 or Pu1 <= 1 and HEB_E2A = 1; otherwise 0
   inputs: Pu1 (inhibits), HEB_E2A (activates), Bcl11b (activates), NTC (activates)
- CD3g: level 1 if Pu1 <= 1 and HEB_E2A = 1 and NTC = 1; otherwise 0
   inputs: Pu1 (inhibits), HEB_E2A (activates), NTC (activates)
- Lat: level 1 if Pu1 <= 1 and HEB_E2A = 0 and NTC = 1 or Pu1 <= 1 and HEB_E2A = 1; otherwise 0
   inputs: Pu1 (inhibits), HEB_E2A (activates), NTC (activates)
- Zap70: level 1 if Pu1 <= 1 and HEB_E2A = 1 and Bcl11b = 1; otherwise 0
   inputs: Pu1 (inhibits), HEB_E2A (activates), Bcl11b (activates)
- Hes1: level 1 if Pu1 <= 1 and HEB_E2A = 1 and NTC = 1; otherwise 0
   inputs: Pu1 (inhibits), HEB_E2A (activates), NTC (activates)
- Notch_gene: level 1 if Lyl1 = 0 and Pax5 = 0 and HEB_E2A = 1 and NTC = 1 and Nrarp = 1 or Lyl1 = 1 and Pax5 = 0 and HEB_E2A = 1 and Nrarp = 1; level 2 if Lyl1 = 0 and Pax5 = 0 and HEB_E2A = 1 and NTC = 1 and Nrarp = 0 or Lyl1 = 1 and Pax5 = 0 and HEB_E2A = 1 and Nrarp = 0; otherwise 0
   inputs: Lyl1 (activates), Pax5 (inhibits), HEB_E2A (activates), NTC (activates), Nrarp (inhibits)
- NTC: level 1 if Notch1_rec = 1 and Deltex = 0; otherwise 0
   inputs: Notch1_rec (activates), Deltex (inhibits)
- Notch1_rec: level 1 if Notch_gene >= 1 and Delta = 1; otherwise 0
   inputs: Notch_gene (activates), Delta (activates)
- IL7Ra_gene: level 1 if Pu1 = 0 and Notch_gene >= 1 or Pu1 >= 1; otherwise 0
   inputs: Pu1 (activates), Notch_gene (activates)
- IL7Ra_act: level 1 if IL7Ra_gene = 1 and IL7 = 1; otherwise 0
   inputs: IL7Ra_gene (activates), IL7 (activates)
- Stat5: level 1 if IL7Ra_act = 1; otherwise 0
   inputs: IL7Ra_act (activates)
- CD45: level 1 if Scl_E2A = 1 and Gata3 = 2; otherwise 0
   inputs: Scl_E2A (activates), Gata3 (activates)
- CD44: level 1 if Pu1 >= 1; otherwise 0
   inputs: Pu1 (activates)
- Deltex: level 1 if HEB_E2A = 0 and NTC = 1; otherwise 0
   inputs: HEB_E2A (inhibits), NTC (activates)
- Nrarp: level 1 if NTC = 1; otherwise 0
   inputs: NTC (activates)
- MCSF: level 1 if MCSF = 1; otherwise 0
   inputs: MCSF (activates)
- IL7: level 1 if IL7 = 1; otherwise 0
   inputs: IL7 (activates)
- Delta: level 1 if Delta = 1; otherwise 0
   inputs: Delta (activates)

This is source.multivalued (SBML model, repository sybila/biodivine-boolean-models).